PRPF8-SRRM1 complex
Homo sapiens, CORUM

The results indicate that splicing alters the complement of proteins associated with exon-exon junctions regardless of the nature of the photoreactive group, the position of this group relative to the exon-exon junction, or the exact sequence of the 5' exon, even though changing the position or the nature of the photoreactive group can affect exactly which proteins are detected by this method. At the time of annotation, the additional members p50 and p20 of the protein complex remained unidentified.

Synonyms: Exon junction complex (mRNA splicing-dependent)
Functions: RNA binding; nucleus; RNA splicing
Cell line: HeLa-cell nuclear extract
Purification: coimmunoprecipitation; cosedimentation through density gradient; nucleic acid uv cross-linking assay
Reference: PMID 10809668

Subunits (2):
- PRPF8 (pre-mRNA processing factor 8): Pre-mRNA-processing-splicing factor 8
- SRRM1 (serine and arginine repetitive matrix 1): Serine/arginine repetitive matrix protein 1
